3-isomangostin
organism not stated, Comparative Toxicogenomics Database, MeSH C114655

3-isomangostin results in decreased activity of protein:
- CDK2 (PMID 32691623)
